Reaction: dodecanoyl-CoA (MNXM1092909) + acetyl-CoA (MNXM1104266) = 3-oxotetradecanoyl-CoA (MNXM1103776) + CoA (MNXM727276)
Mass and charge balanced.
Compounds:
- dodecanoyl-CoA (MNXM1092909; chebi:57375), C33H54N7O17P3S, charge -4, SMILES CCCCCCCCCCCC(=O)SCCNC(=O)CCNC(=O)[C@H](O)C(C)(C)COP(=O)([O-])OP(=O)([O-])OC[C@H]1O[C@@H](N2C=NC3=C2N=CN=C3N)[C@H](O)[C@@H]1OP(=O)([O-])[O-]
- acetyl-CoA (MNXM1104266; chebi:57288), C23H34N7O17P3S, charge -4, SMILES CC(=O)SCCNC(=O)CCNC(=O)[C@H](O)C(C)(C)COP(=O)([O-])OP(=O)([O-])OC[C@H]1O[C@@H](N2C=NC3=C2N=CN=C3N)[C@H](O)[C@@H]1OP(=O)([O-])[O-]
- 3-oxotetradecanoyl-CoA (MNXM1103776; chebi:62543), C35H56N7O18P3S, charge -4, SMILES CCCCCCCCCCCC(=O)CC(=O)SCCNC(=O)CCNC(=O)[C@H](O)C(C)(C)COP(=O)([O-])OP(=O)([O-])OC[C@H]1O[C@@H](N2C=NC3=C2N=CN=C3N)[C@H](O)[C@@H]1OP(=O)([O-])[O-]
- CoA (MNXM727276; chebi:57287), C21H32N7O16P3S, charge -4, SMILES CC(C)(COP(=O)([O-])OP(=O)([O-])OC[C@H]1O[C@@H](N2C=NC3=C2N=CN=C3N)[C@H](O)[C@@H]1OP(=O)([O-])[O-])[C@@H](O)C(=O)NCCC(=O)NCCS

The same reaction in each source database:
- BiGG: Coenzyme A + 3-Oxotetradecanoyl-CoA = Acetyl-CoA + Dodecanoyl-CoA (n-C12:0CoA)
- BiGG: Acetyl-CoA + Dodecanoyl-CoA (n-C12:0CoA) = 3-Oxotetradecanoyl-CoA + Coenzyme A
- BiGG: 3-Oxotetradecanoyl-CoA + Coenzyme A = Acetyl-CoA + Dodecanoyl-CoA (n-C12:0CoA)
- KEGG: Lauroyl-CoA + Acetyl-CoA <=> CoA + 3-Oxotetradecanoyl-CoA
- MetaCyc: lauroyl-CoA + acetyl-CoA <= 3-oxomyristoyl-CoA + coenzyme A
- Rhea: dodecanoyl-CoA + acetyl-CoA = 3-oxotetradecanoyl-CoA + CoA
- ModelSEED: Acetyl-CoA + Lauroyl-CoA = CoA + 3-Oxotetradecanoyl-CoA
- ModelSEED: CoA + 3-Oxotetradecanoyl-CoA = Acetyl-CoA + Lauroyl-CoA
- VMH: Coenzyme A + 3-Oxotetradecanoyl-CoA => Acetyl-CoA + Dodecanoyl-CoA (n-C12:0CoA)
- VMH: Acetyl-CoA + Dodecanoyl-CoA (n-C12:0CoA) => Coenzyme A + 3-Oxotetradecanoyl-CoA

Names: Acetyl-CoA C-acyltransferase (C14:0); Acetyl CoA C acetyltransferase dodecanoyl peroxisomal; Acetyl-CoA C-acyltransferase (dodecanoyl-CoA) (r); 3-ketoacyl-CoA thiolase; lauroyl-CoA:acetyl-CoA C-acyltransferase; lauroyl-CoA acetyl-CoA acyltransferase; Lauroyl-CoA:acetyl-CoA C-acyltransferase; 3oxoacyl-coa thiolase (c14:0); R03858; acetyl-CoA C-acetyltransferase (dodecanoyl); acetyl-CoA C-acyltransferase (dodecanoyl-CoA); acetyl-CoA C-acyltransferase (dodecanoyl-CoA) (r); rxn779_m; acetyl-CoA C-acetyltransferase (dodecanoyl), peroxisomal; ACACT6p; acetyl-CoA C-acyltransferase; acetyl-CoA C-acetyltransferase
EC numbers: 2.3.1.16 (acetyl-CoA C-acyltransferase); 2.3.1.9 (acetyl-CoA C-acetyltransferase)
Source identifiers: BiGG ACACT6m, BiGG ACACT6p, BiGG ACACT6r, BiGG ACACT9, KEGG R03858, MetaCyc RXN-14268, Rhea 31091, ModelSEED rxn06510, ModelSEED rxn19974, ModelSEED rxn19986, VMH ACACT6p, VMH ACACT6r, VMH r0639
MetaNetX MNXR190503
